MNXR129964: reaction in the MetaNetX namespace

Reaction: Ala-Gly-Ala + H2O = Gly-Ala + alanine
Mass and charge balanced.
EC numbers: 3.4.11

The same reaction in each source database:
- SABIO-RK 10704: H2O + Ala-Gly-Ala = Alanine + Gly-Ala
